Curated chemical-gene interactions, Comparative Toxicogenomics Database
Organism: Homo sapiens

The compound results in increased expression of mRNA:
- F11R, OCLN (PMID 19433574)
- BCL2 (PMID 19264808)
- CYP1A1 (PMID 19901195)
- DHCR24 (PMID 15585566)
- NRF1 (PMID 22105178)

The compound results in increased expression of protein:
- BCL2, PDCD4, PTEN (PMID 19264808)
- F11R, OCLN (PMID 19433574)
- STAR (PMID 30206973)

The compound results in decreased expression of mRNA:
- MIR21, PDCD4 (PMID 19264808)
- APOD (PMID 26921789)

The compound binds to protein:
- ESR2 (PMID 29499249)

The compound results in increased activity of protein:
- ESR2 (PMID 17935960)

Interactions in context:
- [the compound results in increased activity of AHR protein] which results in increased expression of CYP1A1 mRNA (PMID 19901195)
- the compound inhibits the reaction [TGFA protein results in increased phosphorylation of AKT1 protein] (PMID 35007301)
- ESR1 protein affects the reaction [the compound results in increased expression of BCL2 protein] (PMID 19264808)
- ESR2 protein affects the reaction [the compound results in increased expression of BCL2 mRNA] (PMID 19264808)
- [Lipopolysaccharides co-treated with the compound] results in increased secretion of CXCL8 protein (PMID 30445053)
- the compound binds to and results in increased activity of ESR1 protein (PMID 24425189)
- ESR1 protein affects the reaction [the compound results in increased expression of PDCD4 protein] (PMID 19264808)
- ESR1 protein affects the reaction [the compound results in increased expression of PTEN protein] (PMID 19264808)
- the compound binds to and results in increased activity of ESR2 protein (PMID 15585566)
- the compound inhibits the reaction [KAT5 protein results in decreased activity of ESR2 protein] (PMID 23857583)
- the compound inhibits the reaction [KAT5 protein results in increased activity of ESR2 protein] (PMID 23857583)
- the compound results in increased phosphorylation of and results in increased localization of and results in increased activity of ESR2 protein (PMID 20623183)
- dicyclohexyl phthalate inhibits the reaction [the compound results in increased activity of ESR2 protein] (PMID 28717100)
- ESR2 protein affects the reaction [the compound results in increased expression of PDCD4 mRNA] (PMID 19264808)
- Fulvestrant inhibits the reaction [the compound results in increased activity of ESR2 protein] (PMID 17935960)
- Fulvestrant inhibits the reaction [the compound results in increased expression of F11R mRNA] (PMID 19433574)
- Fulvestrant inhibits the reaction [the compound results in increased expression of F11R protein] (PMID 19433574)
- [Lipopolysaccharides co-treated with the compound] results in increased expression of IL33 protein (PMID 30445053)
- Fulvestrant inhibits the reaction [the compound results in increased expression of OCLN mRNA] (PMID 19433574)
- Fulvestrant inhibits the reaction [the compound results in increased expression of OCLN protein] (PMID 19433574)
- the compound inhibits the reaction [4,4',4''-(4-propyl-((1)H)-pyrazole-1,3,5-triyl) tris-phenol inhibits the reaction [Glucose results in decreased expression of SOD2 protein]] (PMID 20962025)
- [Lipopolysaccharides co-treated with the compound] results in increased secretion of TNF protein (PMID 30445053)

Effects on cell and tissue processes:
- the compound inhibits the reaction [TGFA protein results in increased cell migration], in Hepatocytes, Cell Line, Tumor (PMID 35007301)
- 1-(4-(6-bromobenzo(1,3)dioxol-5-yl)-3a,4,5,9b-tetrahydro-3H-cyclopenta(c)quinolin-8-yl)ethanone inhibits the reaction [the compound results in increased cell population proliferation], in MCF-7 Cells (PMID 27026707)
- the compound inhibits the reaction [4,4',4''-(4-propyl-((1)H)-pyrazole-1,3,5-triyl) tris-phenol inhibits the reaction [Glucose results in increased cell population proliferation]], in Aorta, Muscle, Smooth, Vascular, Cells, Cultured (PMID 20962025)
- the compound results in increased cell population proliferation, in MCF-7 Cells (PMID 27026707)
- the compound results in decreased cellular metabolic process, in MCF-7 Cells (PMID 36863540)
- 4-methyl-2,4-bis(4-hydroxyphenyl)pent-1-ene inhibits the reaction [the compound results in decreased cellular metabolic process], in MCF-7 Cells (PMID 36863540)
- the compound inhibits the reaction [4,4',4''-(4-propyl-((1)H)-pyrazole-1,3,5-triyl) tris-phenol inhibits the reaction [Glucose results in increased hydrogen peroxide biosynthetic process]], in Aorta, Muscle, Smooth, Vascular, Cells, Cultured (PMID 20962025)
- the compound results in increased positive regulation of cell population proliferation, in Adrenal Cortex, Cell Line, Tumor (PMID 29307715)
- the compound results in increased positive regulation of intracellular estrogen receptor signaling pathway, in Mammary Glands, Human, Cell Line, Tumor (PMID 27473340)
- the compound results in increased positive regulation of smoothened signaling pathway, in Adrenal Cortex, Cell Line, Tumor (PMID 29307715)
- the compound inhibits the reaction [4,4',4''-(4-propyl-((1)H)-pyrazole-1,3,5-triyl) tris-phenol inhibits the reaction [Glucose results in increased reactive oxygen species biosynthetic process]], in Aorta, Muscle, Smooth, Vascular, Cells, Cultured (PMID 20962025)

Compound: 2,3-bis(4-hydroxyphenyl)-propionitrile (MeSH C486182)
